Curated chemical-gene interactions, Comparative Toxicogenomics Database
Organism: Homo sapiens

The compound results in decreased expression of mRNA:
- BCL2L1, BIRC3, BMI1, CFLAR, IL10, NFKBIA, PRDM1, TNF, TNFAIP3 (PMID 26254443)

The compound binds to protein:
- ALB, HBB (PMID 26675335)
- BTK (PMID 26174628)

The compound results in decreased activity of protein:
- BTK (PMID 23296407)
- IKBKB (PMID 25049379)

The compound results in decreased phosphorylation of protein:
- BTK, PLCG2 (PMID 26254443)

The compound results in increased secretion of protein:
- GPT (PMID 29655783)

The compound affects the localization of protein:
- RELA (PMID 26254443)

Interactions in context:
- the compound promotes the reaction [(+)-JQ1 compound results in increased expression of BCL2L11 protein] (PMID 26254443)
- BTK gene mutant form results in decreased susceptibility to the compound (PMID 25189416)
- BTK protein mutant form results in decreased susceptibility to the compound (PMID 26254443)
- the compound promotes the reaction [(+)-JQ1 compound results in decreased phosphorylation of and results in decreased expression of BTK protein] (PMID 26254443)
- the compound results in decreased phosphorylation of and results in decreased expression of BTK protein (PMID 26254443)
- (+)-JQ1 compound promotes the reaction [the compound results in decreased phosphorylation of and results in decreased expression of BTK protein] (PMID 26254443)
- CREBBP protein mutant form results in decreased susceptibility to the compound (PMID 26254443)
- CYP3A4 protein alternative form affects the metabolism of the compound (PMID 34153224)
- CYP3A4 protein results in increased metabolism of the compound (PMID 34153224)
- [CYP3A4 protein results in increased metabolism of the compound] which results in increased abundance of PCI-45227 (PMID 34153224)
- the compound promotes the reaction [(+)-JQ1 compound results in decreased activity of IKBKB protein] (PMID 25049379)
- (+)-JQ1 compound promotes the reaction [the compound results in decreased activity of IKBKB protein] (PMID 25049379)
- the compound promotes the reaction [CPI203 results in decreased expression of IL10 mRNA] (PMID 25049379)
- the compound promotes the reaction [CPI203 results in decreased expression of IL6 mRNA] (PMID 25049379)
- MAP3K14 protein mutant form results in decreased susceptibility to the compound (PMID 26254443)
- PIM1 protein mutant form results in decreased susceptibility to the compound (PMID 26254443)
- the compound promotes the reaction [(+)-JQ1 compound results in decreased phosphorylation of PLCG2 protein] (PMID 26254443)
- (+)-JQ1 compound promotes the reaction [the compound results in decreased phosphorylation of PLCG2 protein] (PMID 26254443)
- PLCG2 protein mutant form results in decreased susceptibility to the compound (PMID 27542411)
- TRAF2 protein mutant form results in decreased susceptibility to the compound (PMID 26254443)
- TRAF3 protein mutant form results in decreased susceptibility to the compound (PMID 26254443)

Effects on cell and tissue processes:
- the compound results in increased activation of cysteine-type endopeptidase activity involved in apoptotic process, in Hepatocytes, Cells, Cultured (PMID 29655783)
- the compound promotes the reaction [(+)-JQ1 compound results in increased apoptotic process], in Lymphocytes, Cell Line, Tumor (PMID 26254443)
- the compound results in increased apoptotic process, in Lymphocytes, Cell Line, Tumor (PMID 26254443)
- (+)-JQ1 compound promotes the reaction [the compound results in increased apoptotic process], in Lymphocytes, Cell Line, Tumor (PMID 26254443)
- the compound results in increased cell death, in Pluripotent Stem Cells, Myocytes, Cardiac (PMID 31533062)
- CPI203 promotes the reaction [the compound results in decreased cell population proliferation], in B-Lymphocytes, Cell Line, Tumor (PMID 25049379)
- the compound promotes the reaction [CPI203 results in decreased cell population proliferation], in B-Lymphocytes, Cell Line, Tumor (PMID 25049379)
- the compound promotes the reaction [(+)-JQ1 compound results in decreased cell population proliferation], in Lymphocytes, Cell Line, Tumor (PMID 26254443)
- the compound results in decreased cell population proliferation, in B-Lymphocytes, Cell Line, Tumor (PMID 25049379)
- the compound results in decreased cell population proliferation, in Lymphocytes, Cell Line, Tumor (PMID 26254443)
- (+)-JQ1 compound promotes the reaction [the compound results in decreased cell population proliferation], in B-Lymphocytes, Cell Line, Tumor (PMID 25049379)
- (+)-JQ1 compound promotes the reaction [the compound results in decreased cell population proliferation], in Lymphocytes, Cell Line, Tumor (PMID 26254443)
- the compound promotes the reaction [phenethyl isothiocyanate results in increased positive regulation of cell death], in Precursor Cells, B-Lymphoid, Tumor Cells, Cultured (PMID 27579538)
- the compound results in increased positive regulation of cell death, in Precursor Cells, B-Lymphoid, Tumor Cells, Cultured (PMID 27579538)
- phenethyl isothiocyanate promotes the reaction [the compound results in increased positive regulation of cell death], in Precursor Cells, B-Lymphoid, Tumor Cells, Cultured (PMID 27579538)
- the compound promotes the reaction [phenethyl isothiocyanate results in decreased positive regulation of translation], in Precursor Cells, B-Lymphoid, Tumor Cells, Cultured (PMID 27579538)
- the compound results in decreased positive regulation of translation, in Precursor Cells, B-Lymphoid, Tumor Cells, Cultured (PMID 27579538)
- phenethyl isothiocyanate promotes the reaction [the compound results in decreased positive regulation of translation], in Precursor Cells, B-Lymphoid, Tumor Cells, Cultured (PMID 27579538)
- the compound results in decreased sarcomere organization, in Pluripotent Stem Cells, Myocytes, Cardiac (PMID 31533062)

Compound: ibrutinib (MeSH C551803)
